Pentachlorophenol
Dreissena polymorpha, Comparative Toxicogenomics Database, MeSH D010416

Pentachlorophenol results in decreased activity of protein:
- ABCB1 (PMID 26929997)

Interactions in context:
- [Pentachlorophenol results in decreased activity of ABCB1 protein] which results in decreased export of calcein AM (PMID 26929997)
